BAD (Homo sapiens): relations recorded in PhosphoSitePlus

BAD has its phosphorylation controlled by AKT1 [PMID 9346240, 9381178, 9580112, 9636168, 9651683, 10082559 and 118 more]; ARAF [PMID 10558990, 10611223, 10926925, 10976111, 11020382, 11085518 and 134 more]; BRAF [PMID 10558990, 10611223, 10926925, 10976111, 11020382, 11085518 and 137 more]; CDK1 [PMID 16166315, 17670745, 18071308, 19667065, 19690332, 21712546 and 3 more]; MAPK1 [PMID 10558990, 10597268, 10611223, 10976111, 11085518, 11577096 and 74 more]; MAPK3 [PMID 10558990, 10597268, 10611223, 10976111, 11085518, 11577096 and 74 more]; PAK1 [PMID 10558990, 10611223, 10926925, 10976111, 11020382, 11085518 and 137 more]; PIM1 [PMID 10558990, 10611223, 10976111, 11085518, 11577096, 11825565 and 73 more]; PIM3 [PMID 10558990, 10611223, 10976111, 11085518, 11577096, 11825565 and 73 more]; PRKACA [PMID 10230394, 10558990, 10611223, 10926925, 10949026, 10976111 and 136 more]; PRKCE [PMID 10558990, 10611223, 10926925, 10976111, 11020382, 11085518 and 134 more]; PRKCI [PMID 10558990, 10611223, 10926925, 10976111, 11020382, 11085518 and 134 more]; PRKCQ [PMID 10558990, 10611223, 10926925, 10976111, 11020382, 11085518 and 125 more]; PRKD1 [PMID 10558990, 10611223, 10926925, 10976111, 11020382, 11085518 and 134 more]; RAF1 [PMID 8929531, 8929532, 10558990, 10611223, 10926925, 10976111 and 136 more]; RPS6KA1 [PMID 10558990, 10611223, 10976111, 11085518, 11577096, 11825565 and 73 more]; RPS6KA3 [PMID 10558990, 10611223, 10926925, 10976111, 11020382, 11085518 and 125 more].
BAD has its state changed by AKT1 [PMID 9346240, 9381178, 9580112, 9636168, 9651683, 10082559 and 121 more]; PRKACA [PMID 10230394, 10558990, 10611223, 10926925, 10949026, 10976111 and 136 more].